# Gba, glucosidase, beta, acid (Rattus norvegicus)

Lipid-related gene in the LIPID MAPS Proteome Database (LMP013631). Gene ID 684536. UniProt B2RYC9.

Map Location: 2q34
EC Number: 3.2.1.45
Catalytic Activity: D-glucosyl-N-acylsphingosine + H(2)O = D- glucose + N-acylsphingosine
Similarity: Belongs to the glycosyl hydrolase 30 family
KEGG pathways: Lysosome; Metabolic pathways; Other glycan degradation; Sphingolipid metabolism
Reactome pathways: Glycosphingolipid metabolism; Metabolism; Metabolism of lipids and lipoproteins; Sphingolipid metabolism
GO function: glucosylceramidase activity (IDA)
GO process: carbohydrate metabolic process (IEA); cellular response to tumor necrosis factor (IEA); ceramide biosynthetic process (IEA); glucosylceramide catabolic process (IEA); negative regulation of MAP kinase activity (IEA); negative regulation of interleukin-6 production (IEA); positive regulation of protein dephosphorylation (IEA); regulation of water loss via skin (IMP); response to estrogen (IDA); response to glucocorticoid (IDA); response to pH (IDA); response to testosterone (IDA); response to thyroid hormone (IDA); skin morphogenesis (IMP); sphingosine biosynthetic process (IEA); termination of signal transduction (IEA)
GO component: extracellular vesicular exosome (IEA); lysosomal lumen (IEA); lysosomal membrane (IEA)
Domains: Glycoside hydrolase superfamily; Glycoside hydrolase, catalytic domain; Glycoside hydrolase, family 30; Glycosyl hydrolase, family 13, all-beta